Protoporphyrin-IX biosynthesis in Mycolicibacterium smegmatis (strain ATCC 700084 / mc(2)155) (Mycobacterium smegmatis)

Class: Porphyrin-containing compound metabolism

Sub-pathway: 5-aminolevulinate from L-glutamyl-tRNA(Glu)
Step 1 of 2: Glutamyl-tRNA reductase, gene hemA (MSMEG_0952), UniProt A0QR17, EC 1.2.1.70
  (S)-4-amino-5-oxopentanoate + tRNA(Glu) + NADP(+) = L-glutamyl-tRNA(Glu) + NADPH + H(+) [RHEA:12344]
  Evidence for the pathway: by sequence model
Step 2 of 2: Glutamate-1-semialdehyde 2,1-aminomutase, gene hemL (MSMEG_0969), UniProt A0QR33, EC 5.4.3.8
  (S)-4-amino-5-oxopentanoate = 5-aminolevulinate [RHEA:14265]
  Cofactors: pyridoxal 5'-phosphate
  Location: Cytoplasm
  Evidence for the pathway: by sequence model

Sub-pathway: coproporphyrinogen-III from 5-aminolevulinate
Step 4 of 4: Uroporphyrinogen decarboxylase, gene hemE (MSMEG_2780), UniProt A0QW23, EC 4.1.1.37
  uroporphyrinogen III + 4 H(+) = coproporphyrinogen III + 4 CO2 [RHEA:19865]
  Location: Cytoplasm
  Function: Catalyzes the decarboxylation of four acetate groups of uroporphyrinogen-III to yield coproporphyrinogen-III.
  Evidence for the pathway: by sequence model
